References for The Poly Acetyl Glucosamine Porin (PgaA) Family (TC 1.B.55)
============================================================

Acheson, J.F., Z.S. Derewenda, and J. Zimmer. (2019). Architecture of the Cellulose Synthase Outer Membrane Channel and Its Association with the Periplasmic TPR Domain. Structure. [Epub: Ahead of Print]
Cerca, N. and K.K. Jefferson. (2008). Effect of growth conditions on poly-N-acetylglucosamine expression and biofilm formation in Escherichia coli. FEMS Microbiol. Lett. 283: 36-41.
Itoh, Y., J.D. Rice, C. Goller, A. Pannuri, J. Taylor, J. Meisner, T.J. Beveridge, J.F. Preston, 3rd, and T. Romeo. (2008). Roles of pgaABCD genes in synthesis, modification, and export of the Escherichia coli biofilm adhesin poly-β-1,6-N-acetyl-D-glucosamine. J. Bacteriol. 190: 3670-3680.
Kenedy MR., Luthra A., Anand A., Dunn JP., Radolf JD. and Akins DR. (2014). Structural modeling and physicochemical characterization provide evidence that P66 forms a beta-barrel in the Borrelia burgdorferi outer membrane. J Bacteriol. 196(4):859-72.
Zogaj, X., M. Nimtz, M. Rohde, W. Bokranz, and U. Römling. (2001). The multicellular morphotypes of Salmonella typhimurium and Escherichia coli produce cellulose as the second component of the extracellular matrix. Mol. Microbiol. 39: 1452-1463.